# ALDH4A1 deficiency
KEGG variant 8659v1, Homo sapiens
Type: Loss of function
Gene: ALDH4A1  delta-1-pyrroline-5-carboxylate dehydrogenase, mitochondrial isoform a precursor

Variations
  mutations; OmimVar: 606811

Networks
  Glycine, serine and arginine metabolism (nt06033)

Diseases
  Hyperprolinemia (H00190)

References
  Geraghty MT et al. Mutations in the Delta1-pyrroline 5-carboxylate dehydrogenase gene cause type II hyperprolinemia. Hum Mol Genet 7:1411-5 (1998) PMID:9700195
